Chronic lymphocytic leukemia (CLL)
Organism: Homo sapiens
Source: CPAD, cancer

Members (5):
- MALT1, MTDH, TFPI, TNFSF13, WNT5A